One subsystem of Published model iRS605_fixed, a genome-scale metabolic model of an organism that the file does not name: 1 reaction.
The model file names no subsystems; reactions are grouped by the subsystem or pathway that their identifiers have in BiGG, VMH, KEGG or MetaCyc, so a group may be only a fragment of its pathway.

- 2-Amino-4-hydroxy-6-hydroxymethyl-7,8-dihydropteridine diphosphate + 4-Aminobenzoate => Dihydropteroate + Diphosphate in the cytosol. dihydropteroate synthase, no gene assigned.

Subsystem: Tetrahydramethanopterin Biosynthesis